Presenilin-1 (gene PSEN1, UniProt P49768, HMDBP07957, locus 14q24.3); also called PS-1, PS1-CTF12, Presenilin-1 CTF subunit, Presenilin-1 CTF12, Presenilin-1 NTF subunit, Protein S182

Organism: Homo sapiens
EC: 3.4.23.-
Location: Golgi apparatus membrane; Endoplasmic reticulum membrane; Multi-pass membrane protein; Multi-pass membrane protein; Cell surface
General function: Involved in intracellular signaling pathway
Specific function: Probable catalytic subunit of the gamma-secretase complex, an endoprotease complex that catalyzes the intramembrane cleavage of integral membrane proteins such as Notch receptors and APP (beta-amyloid precursor protein). Requires the other members of the gamma-secretase complex to have a protease activity. May play a role in intracellular signaling and gene expression or in linking chromatin to the nuclear membrane. Stimulates cell-cell adhesion though its association with the E-cadherin/catenin complex. Under conditions of apoptosis or calcium influx, cleaves E-cadherin promoting the disassembly of the E-cadherin/catenin complex and increasing the pool of cytoplasmic beta-catenin, thus negatively regulating Wnt signaling. May also play a role in hematopoiesis
Domains: Presenilin (PF01080)

Associated metabolites:
Calcium

Gene Ontology:
Component: intrinsic to membrane; integral to membrane; membrane part; membrane; cell part
Process: signaling pathway; signaling; intracellular signaling pathway

References:
PMID 14702039, PMID 15489334, PMID 19690332, PMID 18691976, PMID 17081983, PMID 12508121, PMID 14759258, PMID 7596406, PMID 10631141, PMID 12058025, PMID 11226248, PMID 16126725, PMID 8641442, PMID 9070286, PMID 8804415, PMID 15274632, PMID 8574969, PMID 9173929, PMID 9144240, PMID 9485372, PMID 9738936, PMID 9437013, PMID 10545183, PMID 10551805, PMID 10593990, PMID 10037471, PMID 10206644, PMID 10899933, PMID 10811883, PMID 11987239, PMID 11799129, PMID 14515347, PMID 12679784, PMID 12740439, PMID 14576165, PMID 15341515, PMID 16305624, PMID 8875251, PMID 9521418, PMID 8634711, PMID 8634712, PMID 7651536, PMID 7550356, PMID 8733303, PMID 9225696, PMID 9298817, PMID 9172170, PMID 9833068, PMID 9851443, PMID 9851450, PMID 9384602, PMID 9521423, PMID 10200054, PMID 9719376, PMID 9507958, PMID 9831473, PMID 9915968, PMID 10441572, PMID 10090481, PMID 10447269, PMID 10533070, PMID 10025789, PMID 10208579, PMID 10439444, PMID 10644793, PMID 11027672, PMID 11094121, PMID 11710891, PMID 11920851, PMID 12048239, PMID 12484344, PMID 12493737, PMID 18485326